TRNA modification in Xylella fastidiosa (strain M12)

Class: tRNA modification

Member: tRNA-cytidine(32) 2-sulfurtransferase, gene ttcA (Xfasm12_1733), UniProt B0U453, EC 2.8.1.-
  cytidine(32) in tRNA + S-sulfanyl-L-cysteinyl-[cysteine desulfurase] + AH2 + ATP => 2-thiocytidine(32) in tRNA + L-cysteinyl-[cysteine desulfurase] + A + AMP + diphosphate + H(+) [RHEA:57048]
  Cofactors: Mg(2+), [4Fe-4S] cluster
  Location: Cytoplasm
  Function: Catalyzes the ATP-dependent 2-thiolation of cytidine in position 32 of tRNA, to form 2-thiocytidine (s(2)C32). The sulfur atoms are provided by the cysteine/cysteine desulfurase (IscS) system.
  Evidence for the pathway: by sequence model
